Class: enzyme

Members:
CDC like kinase 1: CLK1 (CDC like kinase 1)
CDC like kinase 2: CLK2 (CDC like kinase 2)
CDC like kinase 3: CLK3 (CDC like kinase 3)
CDC like kinase 4: CLK4 (CDC like kinase 4)

Target family: CLK family